Pathway figure: IQ inhibits esophageal squamous cell carcinoma progression by inducing excessive autophagy through the regulation of the AKT/mTOR pathway
Paper: Isoquercitrin Suppresses Esophageal Squamous Cell Carcinoma (ESCC) by Inducing Excessive Autophagy and Promoting Apoptosis via the AKT/mTOR Signaling Pathway. Zhibin Liu, et al. Antioxidants (Basel). 2025 Jun;14(6). PMC12189870, F6
Automatic matches of the figure's words to Homo sapiens gene names (unchecked): AKT1, AKT2, AKT3, MTOR, CDH2, ITK, SLC22A3, PARP1, COL11A2, PARP2, PARP3, PARP4, PARP6, PARP8, PARP9, PARP10, PARP11, PARP12, PARP14, PARP15, PARP16, TNKS, TNKS2, TIPARP, CASP1, CASP2, CASP4, CASP5, CASP6, CASP8, CASP9, CASP10, CASP12, CASP14, CASP3, CASP7

Caption: IQ inhibits esophageal squamous cell carcinoma progression by inducing excessive autophagy through the regulation of the AKT/mTOR pathway. The upward and downward arrows represent increased and decreased protein expression levels, respectively. (Created in BioRender. HUANG, K. (2025) https://BioRender.com/y53f756 accessed on 6 March 2025)
